RAM2 (SGD:S000001502)
Organism: Saccharomyces cerevisiae S288C
Type: Gene Ontology causal activity model

Annotated activities:
- RAM2 has CAAX-protein geranylgeranyltransferase activity [PMID 1400380]
- RAM2 acts in peptide pheromone maturation [PMID 1763050]
- RAM2 acts in protein farnesylation [PMID 1763050]
- RAM2 acts in protein geranylgeranylation [PMID 1400380]
- RAM2 has protein farnesyltransferase activity [PMID 1763050]
- RAM2 has protein geranylgeranyltransferase activity [PMID 2034682]
Other statements:
- RAM2 (part of CAAX-protein geranylgeranyltransferase complex) [PMID 1400380]
- RAM2 (part of protein farnesyltransferase complex) [PMID 1763050]